Organism: Homo sapiens

Regulation collected from pathway and interaction resources:
TRIM28 (Transcription intermediary factor 1-beta) acts on [this gene product] [BioGRID, HINT, HPRD, PhosphoPoint, SPIKE; PMID 25960296, 10330177, 10562550, 11336697, 18590578, 33961781, 35271311]
EMSY (BRCA2-interacting transcriptional repressor EMSY) activates [this gene product] [DIP, HINT, HPRD, IntAct, Lit-BM-17, SIGNOR; PMID 16615912, 14651845, 15947784]
CSNK2A1 (Casein kinase II subunit alpha) inhibits [this gene product] [PhosphoSite, SIGNOR, iPTMnet; PMID 19657222]
CSNK2A1+CSNK2B complex activates (majority of sources) or inhibits [this gene product] [SPIKE; PMID 18438399]
PIM1 (Serine/threonine-protein kinase pim-1) acts on [this gene product] [HPRD, PhosphoPoint; PMID 12111331]
RNF123 (E3 ubiquitin-protein ligase RNF123) inhibits [this gene product] [SIGNOR; PMID 23077635]
TRIM24 (Transcription intermediary factor 1-alpha) acts on [this gene product] [HPRD, PhosphoPoint; PMID 10562550]
Signalling regulators without a cited paper, each activates [this gene product]: DYRK2 [Wang]
Small molecules without a cited paper, each acts on [this gene product]: 2179, 2733526, 4212, 42890 [CancerDrugsDB]
HOTAIRM1 acts on [this gene product] [lncrnadb; PMID 21874018]
Phosphorylation at Thr51 by CSNK2A1 [PhosphoSite, SIGNOR; PMID 19657222]
Binding partners, no direction known: ADNP [HINT, IntAct; PMID 21888893, 35271311]; ADNP2 [HINT, IntAct; PMID 21888893, 33961781, 35271311]; [this gene product] [HINT, HPRD, Lit-BM-17; PMID 10747027, 11336697, 16615912, 21346195, 21888893, 31518125]; CBX3 [HINT, HPRD, SPIKE; PMID 11336697, 33961781, 35271311, 16713569]; CBX5 [HINT, HPRD; PMID 11336697, 20562864, 35271311]; CDYL [HINT, SPIKE; PMID 16415788, 35271311]; CHAF1A [HINT, HPRD, SPIKE; PMID 19880879, 35271311, 10549285]; EHMT2 [BioGRID, HINT; PMID 19706462, 17962312, 35271311]; LRIF1 [HINT, HPRD, Lit-BM-17, SPIKE; PMID 23542155, 16169070, 27705803]; MKI67 [DIP, Lit-BM-17; PMID 11793364]; NSL1 [HINT, Lit-BM-17; PMID 20231385, 35271311, 27705803]; RPL12 [HPRD, SPIKE; PMID 16169070]; SP100 [HINT, HuRI; PMID 9636146]; SUV39H1 [HINT, HPRD, HuRI, IntAct; PMID 33961781, 10202156, 11242053, 32296183]; UCHL1 [HPRD, IntAct, SPIKE; PMID 16169070, 32814053]; ZNF280C [HINT, HuRI, IntAct; PMID 35271311, 32296183]

Intercellular roles and location: intracellular

Target: CBX1
Identifier: P83916
Protein name: Chromobox protein homolog 1